Candidate Homo sapiens genes, from OCR of the figure and alias matching: C4B, C2, C4A, CR1, C6, C5, C7, CD59, CR2
Candidate Mus musculus genes, from OCR of the figure and alias matching: C4b, C2, C6, C7

Caption: IPA representation of the complement system pathway enriched in cluster 6, 3 hours post-infestation with P. ovis. Individual nodes represent protein functions with relationships represented by edges. Nodes coloured by gene expression, green indicating down-regulation and white indicating gene/factor not differentially expressed but with defined relationship to other genes in network. Arrows indicate directional relationships
Paper: Transcriptomic analysis of the temporal host response to skin infestation with the ectoparasitic mite Psoroptes ovis. Stewart TG Burgess, et al. BMC Genomics. 2010;11:624-624. PMC3091762, F9
Pathway figure: IPA representation of the complement system pathway enriched in cluster 6, 3 hours post-infestation with P
